Curated chemical-gene interactions, Comparative Toxicogenomics Database
Organism: Gallus gallus

The compound results in decreased secretion of protein:
- COL1A1 (PMID 16475185)

Compound: oleylamide (MeSH C029407)
